RECON1: Cholesterol Metabolism
Organism: Homo sapiens
43 reactions and 27 genes.

- 2 Acetyl-CoA => Acetoacetyl-CoA + CoA in the cytosol. Acetyl-CoA C-acetyltransferase (EC 2.3.1.9), encoded by ACAT2. Rhea 21038, 21037; KEGG R00238; MetaNetX MNXR95194.
- Acetoacetyl-CoA + Acetyl-CoA + H2O => CoA + H+ + Hydroxymethylglutaryl CoA in the cytosol. Hydroxymethylglutaryl CoA synthase (EC 2.3.3.10), encoded by HMGCS1 or HMGCS1. MetaNetX MNXR100660.
- Dimethylallyl diphosphate + Isopentenyl diphosphate => Geranyl diphosphate + Diphosphate in the cytosol. Dimethylallyltranstransferase (EC 2.5.1.1), encoded by GGPS1. Rhea 22410, 22409; KEGG R01658; MetaNetX MNXR97512.
- Geranyl diphosphate + Isopentenyl diphosphate => Farnesyl diphosphate + Diphosphate in the cytosol. Geranyltranstransferase (EC 2.5.1.10), encoded by GGPS1. Rhea 19361, 19364; KEGG R02003; MetaNetX MNXR99634.
- Farnesyl diphosphate + Isopentenyl diphosphate => Geranylgeranyl diphosphate + Diphosphate in the cytosol. Farnesyltranstransferase (EC 2.5.1.29), encoded by GGPS1. Rhea 17656, 17653; KEGG R02061; MetaNetX MNXR99650.
- 2 H+ + Hydroxymethylglutaryl CoA + 2 NADPH => CoA + R Mevalonate + 2 NADP+ in the endoplasmic reticulum. Hydroxymethylglutaryl CoA reductase (ir) (EC 1.1.1.34), encoded by HMGCR. MetaNetX MNXR100659.
- 2 H+ + Hydroxymethylglutaryl CoA + 2 NADPH => CoA + R Mevalonate + 2 NADP+ in the peroxisome/glyoxysome. Hydroxymethylglutaryl CoA reductase (ir) (EC 1.1.1.34), encoded by HMGCR. MetaNetX MNXR100659.
- ATP + R Mevalonate => R 5 Phosphomevalonate + ADP + H+ in the peroxisome/glyoxysome. Mevalonate kinase (atp) (EC 2.7.1.36), encoded by MVK. Rhea 17066, 17068; KEGG R02245; MetaNetX MNXR101495.
- R 5 Phosphomevalonate + ATP => R 5 Diphosphomevalonate + ADP in the peroxisome/glyoxysome. Phosphomevalonate kinase (EC 2.7.4.2), encoded by PMVK. Rhea 16341, 16344; KEGG R03245; MetaNetX MNXR103043.
- R 5 Diphosphomevalonate + ATP => ADP + CO2 + Isopentenyl diphosphate + Phosphate in the peroxisome/glyoxysome. Diphosphomevalonate decarboxylase (EC 4.1.1.33), encoded by MVD. Rhea 23735, 23734; KEGG R01121; MetaNetX MNXR97776.
- Dimethylallyl diphosphate + Isopentenyl diphosphate => Geranyl diphosphate + Diphosphate in the peroxisome/glyoxysome. Dimethylallyltranstransferase (EC 2.5.1.1), encoded by FDPS. Rhea 22410, 22409; KEGG R01658; MetaNetX MNXR97512.
- Geranyl diphosphate + Isopentenyl diphosphate => Farnesyl diphosphate + Diphosphate in the peroxisome/glyoxysome. Geranyltranstransferase (EC 2.5.1.10), encoded by FDPS. Rhea 19361, 19364; KEGG R02003; MetaNetX MNXR99634.
- Isopentenyl diphosphate <=> Dimethylallyl diphosphate in the peroxisome/glyoxysome. Isopentenyl-diphosphate D-isomerase (EC 5.3.3.2), encoded by IDI1 or IDI2. Rhea 23286, 23287; KEGG R01123; MetaNetX MNXR100796.
- Hydroxymethylglutaryl CoA => Acetoacetate + Acetyl-CoA in the peroxisome/glyoxysome. Hydroxymethylglutaryl-CoA lyase (EC 4.1.3.4), encoded by HMGCL. MetaNetX MNXR100662.
- 2 Acetyl-CoA => Acetoacetyl-CoA + CoA in the peroxisome/glyoxysome. Acetyl-CoA:acetyl-CoA C-acetyltransferase (EC 2.3.1.9), encoded by ACAT2. Rhea 21038, 21037; KEGG R00238; MetaNetX MNXR95194.
- 2 H+ + Lanosterol + 3 NADPH + 3 O2 => 4 4 dimethylcholesta 8 14 24 trienol + Formate + 4 H2O + 3 NADP+ in the cytosol. Cytochrome P450 lanosterol 14 alpha demethylase  NADP, encoded by CYP4F8. MetaNetX MNXR101115.
- Chsterol c + H+ + NADPH + O2 <=> 20alpha-hydroxy cholesterol + H2O + NADP+ in the mitochondria. Cholesterol monooxygenase (EC 1.14.15.6), no gene assigned. MetaNetX MNXR102300.
- R group 2 Coenzyme A homo sapiens + Chsterol c => CoA + Cholesterol ester in the cytosol. Sterol O-acyltransferase (acyl-Coenzyme A: cholesterol acyltransferase) 1, encoded by SOAT1. MetaNetX MNXR104472.
- R group 1 Coenzyme A homo sapiens + Chsterol c => CoA + Cholesterol ester in the cytosol. Sterol O-acyltransferase (acyl-Coenzyme A: cholesterol acyltransferase) 1, encoded by SOAT1. MetaNetX MNXR104470.
- 2 Farnesyl diphosphate + H+ + NADPH => NADP+ + 2 Diphosphate + Squalene in the endoplasmic reticulum. Squalene synthase (EC 2.5.1.21), encoded by FDFT1. Rhea 32296, 32298; KEGG R06223; MetaNetX MNXR104529.
- H+ + NADPH + O2 + Squalene => S Squalene 2 3 epoxide + H2O + NADP+ in the endoplasmic reticulum. Squalene epoxidase  endoplasmic reticular  NADP (EC 1.14.13.132, 1.14.99.7, 1.14.14.17), encoded by SQLE. KEGG R02874; MetaNetX MNXR104447.
- S Squalene 2 3 epoxide => Lanosterol in the endoplasmic reticulum. Lanosterol synthase (EC 5.4.99.7), encoded by LSS. Rhea 14621, 14623; KEGG R03199; MetaNetX MNXR101117.
- 2 H+ + Lanosterol + 3 NADPH + 3 O2 => 4 4 dimethylcholesta 8 14 24 trienol + Formate + 4 H2O + 3 NADP+ in the endoplasmic reticulum. Cytochrome P450 lanosterol 14-alpha-demethylase, encoded by CYP51A1. MetaNetX MNXR101115.
- 4 4 dimethylcholesta 8 14 24 trienol + H+ + NADPH => 4 4 dimethylzymosterol + NADP+ in the endoplasmic reticulum. C-14 sterol reductase, encoded by TM7SF2. MetaNetX MNXR96383.
- 4 4 dimethylzymosterol + 3 H+ + 3 NADPH + 3 O2 => 4 Methylzymosterol intermediate 1 + 4 H2O + 3 NADP+ in the endoplasmic reticulum. C-4 sterol methyl oxidase (4,4-dimethylzymosterol), encoded by MSMO1. MetaNetX MNXR94990.
- 4 Methylzymosterol intermediate 1 + NADP+ => 4 Methylzymosterol intermediate 2 + CO2 + H+ + NADPH in the endoplasmic reticulum. C-3 sterol dehydrogenase (4-methylzymosterol), encoded by NSDHL. MetaNetX MNXR95038.
- 4 Methylzymosterol intermediate 2 + NADP+ + O2 => CO2 + H+ + NADPH + Zymosterol intermediate 2 in the endoplasmic reticulum. C-4 methyl sterol oxidase, encoded by NSDHL. MetaNetX MNXR96419.
- H+ + NADPH + Zymosterol intermediate 2 => NADP+ + Zymosterol in the endoplasmic reticulum. C-3 sterol keto reductase (zymosterol), encoded by HSD17B4. MetaNetX MNXR96413.
- FADH2 + Zymosterol => FAD + 5alpha-cholest-8-en-3beta-ol in the endoplasmic reticulum. 24-dehydrocholesterol reductase [Precursor], encoded by DHCR24. MetaNetX MNXR97380.
- 5alpha-cholest-8-en-3beta-ol => 5alpha-Cholest-7-en-3beta-ol in the endoplasmic reticulum. 3-beta-hydroxysteroid-delta(8),delta(7)-isomerase (EC 5.3.3.5), encoded by EBP. MetaNetX MNXR96687.
- H+ + 5alpha-Cholest-7-en-3beta-ol + NADPH + O2 => Cholesta-5,7-dien-3beta-ol + 2 H2O + NADP+ in the endoplasmic reticulum. Lathosterol oxidase (EC 1.14.21.6), encoded by SC5D. MetaNetX MNXR101245.
- Cholesta-5,7-dien-3beta-ol + H+ + NADPH => Chsterol c + NADP+ in the endoplasmic reticulum. 7-dehydrocholesterol reductase (EC 1.3.1.21), encoded by DHCR7. MetaNetX MNXR97384.
- R group 1 Coenzyme A homo sapiens + Chsterol c => CoA + Cholesterol ester in the endoplasmic reticulum. Sterol O-acyltransferase (acyl-Coenzyme A: cholesterol acyltransferase) 1, encoded by SOAT1. MetaNetX MNXR104470.
- R group 2 Coenzyme A homo sapiens + Chsterol c => CoA + Cholesterol ester in the endoplasmic reticulum. Sterol O-acyltransferase (acyl-Coenzyme A: cholesterol acyltransferase) 1, encoded by SOAT1. MetaNetX MNXR104472.
- Zymosterol => 5alpha-Cholesta-7,24-dien-3beta-ol in the endoplasmic reticulum. 3-beta-hydroxysteroid-delta(8),delta(7)-isomerase (EC 5.3.3.5), encoded by EBP. MetaNetX MNXR96689.
- 5alpha-Cholesta-7,24-dien-3beta-ol + FADH2 => FAD + 5alpha-Cholest-7-en-3beta-ol in the endoplasmic reticulum. 24-dehydrocholesterol reductase [Precursor], encoded by DHCR24. MetaNetX MNXR97381.
- 5alpha-Cholesta-7,24-dien-3beta-ol + H+ + NADPH + O2 => 7-Dehydrodesmosterol + 2 H2O + NADP+ in the endoplasmic reticulum. Lathosterol oxidase, encoded by SC5D. MetaNetX MNXR101244.
- 7-Dehydrodesmosterol + H+ + NADPH => Desmosterol; 3beta-cholesta-5,24-dien-3-ol + NADP+ in the endoplasmic reticulum. 7-dehydrocholesterol reductase (EC 1.3.1.21), encoded by DHCR7. MetaNetX MNXR97383.
- Desmosterol; 3beta-cholesta-5,24-dien-3-ol + FADH2 => Chsterol c + FAD in the endoplasmic reticulum. 24-dehydrocholesterol reductase [Precursor], encoded by DHCR24. MetaNetX MNXR97382.
- 4 Methylzymosterol intermediate 2 + NAD+ + O2 => CO2 + H+ + NADH + Zymosterol intermediate 2 in the endoplasmic reticulum. C-4 methyl sterol oxidase, encoded by MSMO1 or NSDHL. MetaNetX MNXR96420.
- 4 Methylzymosterol intermediate 1 + NAD+ => 4 Methylzymosterol intermediate 2 + CO2 + H+ + NADH in the endoplasmic reticulum. C-3 sterol dehydrogenase (4-methylzymosterol) (EC 5.3.3.1), encoded by NSDHL. MetaNetX MNXR96410.
- Acetoacetyl-CoA + Acetyl-CoA + H2O => CoA + H+ + Hydroxymethylglutaryl CoA in the mitochondria. Hydroxymethylglutaryl CoA synthase  mitochondrial (EC 2.3.3.10), encoded by HMGCS2. MetaNetX MNXR100660.
- Hydroxymethylglutaryl CoA => Acetoacetate + Acetyl-CoA in the mitochondria. Hydroxymethylglutaryl-CoA lyase (EC 4.1.3.4), encoded by HMGCL or HMGCLL1. MetaNetX MNXR100662.